Purine catabolism in Homo sapiens
Subsystem of Swainston2016 - Reconstruction of human metabolic network (Recon 2.2) (BioModels MODEL1603150001), a genome-scale metabolic model of Homo sapiens. It holds 36 reactions and 28 genes.

reaction | equation | compartment | EC | gene rule | PMID
3-nucleotidase (AMP), lysosome | 3'-AMP(2-) + H2O => adenosine + phosphate | lysosome | 3.1.3.2 | ACP2 or ACP5 or ACP3 or ACP6 | -
Adenosine deaminase | H2O + H+ + adenosine => ammonium + inosine | cytoplasm | 3.5.4.4 | ADA | 12381379, 15016824
purine-nucleoside phosphorylase (Inosine) | phosphate + inosine <=> hypoxanthine + alpha-D-ribose 1-phosphate(2-) | cytoplasm | 3.4.2.1 | PNP | 14706628, 6087295, 9305963
purine-nucleoside phosphorylase (Deoxyinosine) | phosphate + 2'-deoxyinosine <=> 2-deoxy-D-ribofuranose 1-phosphate(2-) + hypoxanthine | cytoplasm | 3.4.2.1 | PNP | 14706628, 6087295, 9305963
purine-nucleoside phosphorylase (Deoxyadenosine) | phosphate + 2'-deoxyadenosine <=> 2-deoxy-D-ribofuranose 1-phosphate(2-) + adenine | cytoplasm | 3.4.2.1 | PNP | 6087295, 9305963
purine-nucleoside phosphorylase (Deoxyguanosine) | phosphate + 2'-deoxyguanosine <=> 2-deoxy-D-ribofuranose 1-phosphate(2-) + guanine | cytoplasm | 3.4.2.1 | PNP | 6087295, 9305963
guanine deaminase | H2O + H+ + guanine => ammonium + 9H-xanthine | cytoplasm | 3.5.4.3 | GDA | 10075721
xanthine:NAD+ oxidoreductase Purine metabolism EC:1.17.1.4 | H2O + NAD(1-) + 9H-xanthine => H+ + NADH(2-) + 7,9-dihydro-1H-purine-2,6,8(3H)-trione | cytoplasm | 1.17.1.4 | XDH | 11246119, 12632927
RE2605 | L-ascorbate + urate radical <=> 7,9-dihydro-1H-purine-2,6,8(3H)-trione + monodehydro-L-ascorbate(1-) | cytoplasm | - | - | 8325534
Xanthine:oxygen oxidoreductase Purine metabolism EC:1.17.3.2 | H2O + dioxygen + 9H-xanthine => hydrogen peroxide + 7,9-dihydro-1H-purine-2,6,8(3H)-trione | cytoplasm | 1.17.3.2 | XDH | 16087479, 1643670, 16756494, 18600557, 8343533
purine-nucleoside phosphorylase (Guanosine) | phosphate + guanosine <=> guanine + alpha-D-ribose 1-phosphate(2-) | cytoplasm | 3.4.2.1 | PNP | 6087295, 9305963
Facilitated diffusion | adenosine [cytoplasm] + inosine [extracellular space] <=> inosine [cytoplasm] + adenosine [extracellular space] | several | - | - | 1550832, 8438778
Adenosine deaminase, extracellular | H+ + H2O + adenosine => inosine + ammonium | extracellular space | 3.5.4.4 | ADA | 12381379, 15016824
5-nucleotidase (IMP) | H2O + IMP(2-) => phosphate + inosine | cytoplasm | 3.1.3.5 | NT5C1B or NT5C3A or NT5E or NT5C2 | 11133996
5-nucleotidase (dAMP), lysosome | H2O + dAMP(2-) => phosphate + 2'-deoxyadenosine | lysosome | 3.1.3.5 | ACP2 or ACP5 or ACP3 or ACP6 | -
5-nucleotidase (AMP), lysosome | H2O + AMP(2-) => adenosine + phosphate | lysosome | 3.1.3.5 | ACP2 or ACP5 or ACP3 or ACP6 | -
5-nucleotidase (dGMP), lysosomal | H2O + dGMP(2-) => phosphate + 2'-deoxyguanosine | lysosome | 3.1.3.5 | ACP2 or ACP5 or ACP3 or ACP6 | -
5-nucleotidase (GMP), lysosome | H2O + GMP(2-) => phosphate + guanosine | lysosome | 3.1.3.5 | ACP2 or ACP5 or ACP3 or ACP6 | -
xanthine oxidase | dioxygen + H2O + hypoxanthine => hydrogen peroxide + 9H-xanthine | peroxisome | 1.1.1.204 | XDH | 18538891, 18538892
xanthine dehydrogenase, peroxisomal | NAD(1-) + H2O + 9H-xanthine => H+ + NADH(2-) + 7,9-dihydro-1H-purine-2,6,8(3H)-trione | peroxisome | 1.1.1.204 | XDH | 12637268, 8670112
xanthine  oxidase,peroxisomal | dioxygen + H2O + 9H-xanthine => hydrogen peroxide + 7,9-dihydro-1H-purine-2,6,8(3H)-trione | peroxisome | 1.1.1.204 | XDH | 12637268, 8670112
Pyrophosphate phosphohydrolase EC:3.6.1.1 | H2O + diphosphate(3-) => H+ + 2 phosphate | peroxisome | 3.6.1.1 | PPA2 or LHPP or PPA1 | 10542310, 16300924
Adenosine 5-monophosphate phosphohydrolase Purine metabolism EC:3.1.3.5 | H2O + AMP(2-) => phosphate + adenosine | mitochondrion | 3.1.3.5 | NT5M or NT5C or NT5C1B or NT5C3A or NT5C1A or NT5C1B-RDH14 or NT5E or NT5C2 | 1550832
AMP:pyrophosphate phosphoribosyltransferase Purine metabolism EC:2.4.2.7 | AMP(2-) + diphosphate(3-) <=> adenine + 5-O-phosphonato-alpha-D-ribofuranosyl diphosphate(5-) | extracellular space | 2.4.2.7 | APRT | 6778226, 692402
Guanosine 5-triphosphate pyrophosphohydrolase Purine metabolism EC:3.6.1.19 | H2O + GTP(4-) => H+ + diphosphate(3-) + GMP(2-) | cytoplasm | 3.6.1.19 | ITPA | 11278832, 4310599
ITP diphosphohydrolase Purine metabolism EC:3.6.1.5 | H2O + ITP(3-) <=> H+ + phosphate + IDP(3-) | extracellular space | 3.6.1.5 | ENTPD8 or ENTPD1 or ENTPD3 | 15652174, 16752921, 17095758
RE2888 | Urea + alloxan => hydrogen peroxide + 7,9-dihydro-1H-purine-2,6,8(3H)-trione | cytoplasm | 1.11.1.7 | TPO or PRDX6 | 10600166
RE2888 | Urea + alloxan => hydrogen peroxide + 7,9-dihydro-1H-purine-2,6,8(3H)-trione | extracellular space | 1.11.1.7 | LPO | 10600166
RE2888 | Urea + alloxan => hydrogen peroxide + 7,9-dihydro-1H-purine-2,6,8(3H)-trione | nucleus | 1.11.1.7 | MPO | 10600166
RE3352 | H2O + 5-hydroxyisouric acid <=> CO2 + allantoin | cytoplasm | - | - | 11342423, 8248161
RE2813 | H2O + allantoin <=> H+ + allantoate | cytoplasm | 3.5.2.5 | - | 11342423, 8248161
ATP pyrophosphohydrolase Purine metabolism EC:3.6.1.5 | H2O + ADP(3-) => H+ + phosphate + AMP(2-) | cytoplasm | 3.6.1.5 | ENTPD8 or ENTPD1 or ENTPD3 | 11278936
Mitochondrial Carrier (MC) TCDB:2.A.29.20.1 | ATP(4-) [cytoplasm] + AMP(2-) [peroxisome] <=> AMP(2-) [cytoplasm] + ATP(4-) [peroxisome] | several | - | - | 14598172, 18406340, 9759482
Utilized transport | ADP(3-) [cytoplasm] + ATP(4-) [peroxisome] <=> ATP(4-) [cytoplasm] + ADP(3-) [peroxisome] | several | 2.7.4.6 | - | 1459, 14598172, 18406340, 8132483
Facilitated diffusion | ATP(4-) [cytoplasm] + phosphate [mitochondrion] => phosphate [cytoplasm] + ATP(4-) [mitochondrion] | several | - | - | 8132483
Postulated transport reaction | ATP(4-) [cytoplasm] + ADP(3-) [lysosome] => ADP(3-) [cytoplasm] + ATP(4-) [lysosome] | several | - | - | 1459, 14598172, 18406340, 8132483